CNRIP1 (cannabinoid receptor interacting protein 1)
Signalling relations curated in SPIKE. Organism: Homo sapiens.

- Interacts with: GCH1 (Y2H) [PMID 16696853, 17145710]